Pathway: dTTP biosynthesis
Organism: Pyrococcus furiosus (strain ATCC 43587 / DSM 3638 / JCM 8422 / Vc1)

Class: Pyrimidine metabolism

Member: Flavin-dependent thymidylate synthase, gene thyX (PF0540), UniProt Q8U3C9, EC 2.1.1.148
  dUMP + (6R)-5,10-methylene-5,6,7,8-tetrahydrofolate + NADPH + H(+) = dTMP + (6S)-5,6,7,8-tetrahydrofolate + NADP(+) [RHEA:29043]
  Cofactors: FAD
  Function: Catalyzes the reductive methylation of 2'-deoxyuridine-5'-monophosphate (dUMP) to 2'-deoxythymidine-5'-monophosphate (dTMP) while utilizing 5,10-methylenetetrahydrofolate (mTHF) as the methyl donor, and NADPH and FADH(2) as the reductant.
  Evidence for the pathway: by sequence model
